Peptidoglycan biosynthesis in Bordetella petrii (strain ATCC BAA-461 / DSM 12804 / CCUG 43448 / CIP 107267 / Se-1111R)

Class: Cell wall biogenesis

Member: D-alanine--D-alanine ligase, gene ddl (Bpet0699), UniProt A9I4V9, EC 6.3.2.4
  2 D-alanine + ATP = D-alanyl-D-alanine + ADP + phosphate + H(+) [RHEA:11224]
  Cofactors: Mg(2+), Mn(2+)
  Location: Cytoplasm
  Evidence for the pathway: by sequence model
Member: Phospho-N-acetylmuramoyl-pentapeptide-transferase, gene mraY (Bpet0694), UniProt A9I4U2, EC 2.7.8.13
  UDP-N-acetyl-alpha-D-muramoyl-L-alanyl-gamma-D-glutamyl-meso-2,6-diaminopimeloyl-D-alanyl-D-alanine + di-trans,octa-cis-undecaprenyl phosphate = di-trans,octa-cis-undecaprenyl diphospho-N-acetyl-alpha-D-muramoyl-L-alanyl-D-glutamyl-meso-2,6-diaminopimeloyl-D-alanyl-D-alanine + UMP [RHEA:28386]
  Cofactors: Mg(2+)
  Location: Cell inner membrane; Multi-pass membrane protein
  Evidence for the pathway: by sequence model
Member: UDP-N-acetylglucosamine 1-carboxyvinyltransferase, gene murA (Bpet0140), UniProt A9HWD9, EC 2.5.1.7
  phosphoenolpyruvate + UDP-N-acetyl-alpha-D-glucosamine = UDP-N-acetyl-3-O-(1-carboxyvinyl)-alpha-D-glucosamine + phosphate [RHEA:18681]
  Location: Cytoplasm
  Evidence for the pathway: by sequence model
Member: UDP-N-acetylmuramate--L-alanine ligase, gene murC (Bpet0698), UniProt A9I4V6, EC 6.3.2.8
  UDP-N-acetyl-alpha-D-muramate + L-alanine + ATP = UDP-N-acetyl-alpha-D-muramoyl-L-alanine + ADP + phosphate + H(+) [RHEA:23372]
  Location: Cytoplasm
  Evidence for the pathway: by sequence model
Member: UDP-N-acetylglucosamine--N-acetylmuramyl-(pentapeptide) pyrophosphoryl-undecaprenol N-acetylglucosamine transferase, gene murG (Bpet0697), UniProt A9I4V2, EC 2.4.1.227
  di-trans,octa-cis-undecaprenyl diphospho-N-acetyl-alpha-D-muramoyl-L-alanyl-D-glutamyl-meso-2,6-diaminopimeloyl-D-alanyl-D-alanine + UDP-N-acetyl-alpha-D-glucosamine = di-trans,octa-cis-undecaprenyl diphospho-[N-acetyl-alpha-D-glucosaminyl-(1->4)]-N-acetyl-alpha-D-muramoyl-L-alanyl-D-glutamyl-meso-2,6-diaminopimeloyl-D-alanyl-D-alanine + UDP + H(+) [RHEA:31227]
  Location: Cell inner membrane; Peripheral membrane protein; Cytoplasmic side
  Function: Cell wall formation. Catalyzes the transfer of a GlcNAc subunit on undecaprenyl-pyrophosphoryl-MurNAc-pentapeptide (lipid intermediate I) to form undecaprenyl-pyrophosphoryl-MurNAc-(pentapeptide)GlcNAc (lipid intermediate II).
  Evidence for the pathway: by sequence model
